Organism: Saccharomyces cerevisiae S288C
EC: 4.3.2.1

Reactions catalysed
Argininosuccinic acid => Fumaric acid + L-Arginine
2 Argininosuccinic acid => Fumaric acid + L-Arginine

Enzyme or complex: argininosuccinate lyase (Argininosuccinate lyase, ARG4, UniProt P04076)